# CSNK1G3 (casein kinase 1 gamma 3)

Organism: Homo sapiens
Source: PhosphoSitePlus kinase-substrate dataset
Notation: residue and position, then seven residues on each side, with modifiable residues in lower case

Substrates (3):
- LRP6 (LDL receptor related protein 6): T1479 SSsstKGtyFPAILN (in vivo); S1490 AILNPPPsPAtERsH (in vivo)
- LYN (LYN proto-oncogene, Src family tyrosine kinase): S13 SKGkDsLsDDGVDLk (in vivo)
- SNCA (synuclein alpha): T64 EktkEQVtNVGGAVV in Synuclein (in vivo)
